1,3-dimethylbenzene degradation to 3-methylbenzoate (MetaCyc pathway; reactions matched in BKMS-react)

- toluene methyl-monooxygenase (EC 1.14.15.26): m-xylene + O2 + 2 reduced ferredoxin [iron-sulfur] cluster + 2 H+ = 3-methylbenzyl alcohol + 2 oxidized ferredoxin [iron-sulfur] cluster + H2O
   note: xylene monooxygenase; natural substrates, generic, protein
   ids: KEGG R05443; MetaCyc RXN-8578; BRENDA BR52310
- succinate-semialdehyde dehydrogenase (NAD+) (EC 1.2.1.24) [Homo sapiens ALDH2, ALDH5A1; Mus musculus Aldh2, Aldh5a1; Escherichia coli K-12 puuC; Arabidopsis thaliana ALDH5F1]; benzaldehyde dehydrogenase (NAD+) (EC 1.2.1.28) [Homo sapiens ALDH1A1, ALDH1B1, ALDH3A1, ALDH3B1; Mus musculus Aldh1a1, Aldh1b1, Aldh3a1, Aldh3b1; Bacillus subtilis subsp. subtilis str. 168 yfmT]; aldehyde dehydrogenase (NAD+) (EC 1.2.1.3) [Homo sapiens ALDH1A1, ALDH1B1, ALDH3A2, ALDH3B2, ALDH7A1, ALDH9A1, ALDH2; Mus musculus Aldh1a1, Aldh1a7, Aldh1b1, Aldh3a2, Aldh3b2, Aldh3b3, Aldh7a1, Aldh9a1, Aldh2; Saccharomyces cerevisiae S288C ALD2, ALD3, HFD1; Arabidopsis thaliana ALDH22A1, ALDH2B4, ALDH2B7, ALDH2C4, ALDH3F1, ALDH3H1, ALDH3I1, ALDH7B4; Bacillus subtilis subsp. subtilis str. 168 ywdH, aldX, dhaS, aldY]; aminomuconate-semialdehyde dehydrogenase (EC 1.2.1.32) [Homo sapiens ALDH8A1; Mus musculus Aldh8a1]; long-chain-aldehyde dehydrogenase (EC 1.2.1.48) [Homo sapiens ALDH3B1, ALDH3B2; Mus musculus Aldh3b1, Aldh3b2]; 2-hydroxymuconate-6-semialdehyde dehydrogenase (EC 1.2.1.85): m-methylbenzaldehyde + NAD+ + H2O = m-methylbenzoate + NADH
   note: natural substrates
   ids: MetaCyc RXN-8583; SABIO-RK 6945; BRENDA BS231550
- aldose reductase (EC 1.1.1.21) [Homo sapiens AKR1B1; Mus musculus Akr1b7, Akr1b8, Akr1b1; Saccharomyces cerevisiae S288C GRE3]; aryl-alcohol dehydrogenase (EC 1.1.1.90) [Homo sapiens ADH1B, ADH1C]: 3-methylbenzyl alcohol + NAD+ = 3-methylbenzaldehyde + NADH + H+
   note: natural substrates
   ids: KEGG R05347; MetaCyc RXN-8580; SABIO-RK 4953; BRENDA BS257263
Gene names in square brackets are Swiss-Prot proteins with that EC number.